MNXR120762: reaction in the MetaNetX namespace

Reaction: C31-phthiodiolenone A + H(+) + NADPH = C31-phthiodiolone A + NADP(+)
Mass and charge balanced.
Compounds:
- C31-phthiodiolenone A (MNXM164627; metacycM:CPD-18636), C31H60O3, charge 0, SMILES CCCCCCCCCCCCCCCCCCC[C@@H](O)C[C@H](O)CCC/C=C(\C)C(=O)CC
- H(+) (MNXM1; mnx:PROTON), H, charge 1, SMILES [H+]
- NADPH (MNXM738702; chebi:57783), C21H26N7O17P3, charge -4, SMILES NC(=O)C1=CN([C@@H]2O[C@H](COP(=O)([O-])OP(=O)([O-])OC[C@H]3O[C@@H](N4C=NC5=C4N=CN=C5N)[C@H](OP(=O)([O-])[O-])[C@@H]3O)[C@@H](O)[C@H]2O)C=CC1
- C31-phthiodiolone A (MNXM164628; metacycM:CPD-18627), C31H62O3, charge 0, SMILES CCCCCCCCCCCCCCCCCCC[C@@H](O)C[C@H](O)CCCC[C@H](C)C(=O)CC
- NADP(+) (MNXM5; chebi:58349), C21H25N7O17P3, charge -3, SMILES NC(=O)C1=CC=C[N+]([C@@H]2O[C@H](COP(=O)([O-])OP(=O)([O-])OC[C@H]3O[C@@H](N4C=NC5=C4N=CN=C5N)[C@H](OP(=O)([O-])[O-])[C@@H]3O)[C@@H](O)[C@H]2O)=C1
EC numbers: 1.1.1.M10

The same reaction in each source database:
- MetaCyc RXN-17230: C31-phthiodiolone A + NADP+ <= C31-phthiodiolenone A + NADPH + H+
- ModelSEED rxn41890: NADP + 9,11-dihydroxy-4-methyl-triacontan-3-one = NADPH + H+ + (4E)-9,11-dihydroxy-4-methyl-triacont-4-en-3-one
